Pathway figure: Ced-1 may coordinate multiple mechanisms to link innate immunity to the Unfolded Protein Response
Paper: Dangerous liaisons: The apoptotic engulfment receptor Ced-1 links innate immunity to the unfolded protein response. Todd Lamitina, et al. Dev Cell. ;15(1):3-4. PMC3359060, F1

Caption: Ced-1 may coordinate multiple mechanisms to link innate immunity to the Unfolded Protein Response. During pathogen infection, Ced-1 mediated-engulfment and ER delivery of self or non-self ‘damage signals’ might trigger the Unfolded Protein Response, possibly through acute elevation of ER protein load. Increased expression of UPR target genes, such as ER chaperones and Abu genes might, in turn, might be required to facilitate the folding and/or maturation of secreted antimicrobial peptides, which are also induced by pathogen infection via a conserved p38 MAP kinase signaling pathway. Ced-1 might also regulate immune responses through interactions with other cellular mechanisms, such as ERAD, secretory pathways, or direct regulation of MAP kinase-controlled AMP production.
